MNXR179777: R_2_Hydroxyethylenedicarboxylate_carboxy_lyase__pyruvate_forming_

Reaction: enol-oxaloacetate = pyruvate + carbon monoxide(1+)
Not balanced or not checked.
Compounds:
- enol-oxaloacetate (MNXM163366; chebi:17479), C4H2O5, charge -2, SMILES O=C([O-])/C=C(\O)C(=O)[O-]
- pyruvate (MNXM23; chebi:15361), C3H3O3, charge -1, SMILES CC(=O)C(=O)[O-]
- carbon monoxide(1+) (MNXM726638; chebi:58072), CHO, charge 1, SMILES [H]C#[O+]

The same reaction in each source database:
- ModelSEED rxn31390 (R_2_Hydroxyethylenedicarboxylate_carboxy_lyase__pyruvate_forming_; R_2_Hydroxyethylenedicarboxylate_carboxy_lyase_pyruvate_forming_; R_R00219_c): 2 H+ + enol-Oxaloacetate = Pyruvate + CO
